MicroRNA and Signal Transduction Pathways in Tumor Radiation Response
MicroRNA and Signal Transduction Pathways in Tumor Radiation Response. Luqing Zhao, et al. Cell Signal. ;25(7):1625-1634. PMC3713775, F1

NF-κB consists of three subunits, p50, p65 and IκB. IκB is a negative regulator of NF-κB activity, as it can tightly bind to the other two subunits of NF-κB in the cytoplasm and prevent them from translocating into the nucleus. miR-30e* directly targets IκB and suppresses its expression, which leads to the hyper-activation of NF-κB and promotes its translocation into the nucleus to regulate the expression of downstream genes. So a NF-κB/IκB negative feedback loop is formed by miR-30e* to constitutively activate the NF-κB pathway. Besides, polycomb protein (EZH2, SUZ12) can epigenetically down-regulate the expression of miR-31 gene. Through targeting NF-κB inducing kinase (NIK), miR-31 negatively modulates the function of NF-κB signal pathway. On the other hand, NF-κB acts as a transcription factor, binding to the promoter region of miR-301a, and elevates its expression level accordingly. Moreover, miR-301a directly targets NF-κB repressing factor (NKRF) and further promotes the activation of NF-κB. Thus, a positive feedback loop of miR-301a, NKRF and NF-κB is formed to maintain the persistence of NF-κB activation. During the DNA damage response induced by ionizing radiation or UV lights, ATM interplays with NF-κB in the nucleus and plays a critical role in the activation of NF-κB signaling pathway.

Automatic matches of the figure's words to Homo sapiens gene names (unchecked): ATM, NKRF, EZH2, SUZ12
